Type: protein family
Organism: Homo sapiens

Curated causal relations that act on it:
EGFR (Epidermal growth factor receptor) up-regulates [this protein family] by binding.
  Evidence (PMID 11279155; Homo sapiens; inferred from 70% of family members): These results demonstrate that egfr-erbb2 oligomers are potent activators of mapk and akt, and this signaling does not require egfr kinase activity

EREG (Proepiregulin) up-regulates [this protein family] by binding.
  Evidence (PMID 16829981; Homo sapiens; inferred from 70% of family members): For example, betacellulin binds to and activates both erbb1 and erbb4, whereas epiregulin binds to erbb1, erbb3 and erbb4.

NRG1 (Pro-neuregulin-1, membrane-bound isoform) up-regulates [this protein family] by binding.
  Evidence (PMID 14967450; Homo sapiens; inferred from 70% of family members): The neuregulins (also called heregulins and neu differentiation factors) nrg-1 and nrg-2 bind erbb-3 and erbb-4;and nrg-3 and nrg-4 bind erbb-4.

Neuregulin (protein family: NRG2, NRG3, NRG1, NRG4) up-regulates the activity of [this protein family] by binding.
  Evidence (PMID 18415007; Homo sapiens): The neuregulin family consists of four genes, NRG1-4 which can each encode products containing a domain related to the epidermal growth factor family of ligands. they may be released by regulated proteolysis to act as soluble proteins which can interact and activate members of the EGF receptor family of receptor tyrosine kinases

ERBB2 (Receptor tyrosine-protein kinase erbB-2) up-regulates the activity of [this protein family] by phosphorylation.
  Evidence (PMID 1706616; in vitro; inferred from 70% of family members): Y1023 and Y1248, Y1139 and Y1222 also serve as autophosphorylation sites of HER2.

afatinib (chemical) down-regulates the activity of [this protein family] by chemical inhibition.
  Evidence (PMID 22418700; Homo sapiens, breast cancer cell): Afatinib is an oral, erbb family blocker, which covalently binds and irreversibly blocks all kinase-competent erbb family members.
  Evidence (PMID 22037378; in vitro): Our data set represents the most detailed comprehensive assessment of the reactivity of known and clinical kinase inhibitors across the kinome published to date.   The data also show that for at least 15 of the 27 kinases that are the primary, intended targets for the compounds tested and that are represented in the assay panel, selective inhibitors, as assessed by both absolute selectivity across the kinome and selectivity relative to the primary target, are among the 72 tested here.
  Evidence (PMID 24643470; Homo sapiens, non-small cell lung cancer cell): This manuscript comprehensively reviews the preclinical data on afatinib, an irreversible inhibitor of the tyrosine kinase activity of members of the epidermal growth factor receptor family (ErbB) including EGFR, HER2 and ErbB4. Afatinib covalently binds to cysteine 797 of the EGFR and the corresponding cysteines 805 and 803 in HER2 and ErbB4, respectively.
  Evidence (PMID 22452896; Homo sapiens, lung cancer cell; Like lapatinib and neratinib, afatinib is a next generation tyrosine kinase inhibitor (TKI) that irreversibly inhibits human epidermal growth factor receptor 2 (Her2) and epidermal growth factor receptor (EGFR) kinases.): Afatinib, an irreversible erbb-family blocker, has shown preclinical activity when tested in egfr mutant models with mutations that confer resistance to egfr tyrosine-kinase inhibitors.

dacomitinib (chemical) down-regulates [this protein family] by chemical inhibition.
  Evidence (PMID 23405260; Homo sapiens; inferred from 70% of family members): The goal of this study was to compare dacomitinib (pf-00299804), a next generation small molecule tyrosine kinase inhibitor that irreversibly blocks multiple her family receptors (her-1 (egfr), her-2 and her-4 tyrosine kinases), to cetuximab, the current fda approved anti-egfr medication for hnscc and erlotinib, an egfr specific small molecule tyrosine kinase inhibitor.

sapitinib (chemical) down-regulates [this protein family] by chemical inhibition.
  Evidence (PMID 20145185; Homo sapiens, lung cancer cell; AZD8931 has a unique pharmacologic profile providing equipotent EGFR, erbB2, and erbB3 signaling and showing greater antitumor activity than agents with a narrower spectrum of erbB receptor inhibition in specific preclinical models.): In vivo, azd8931 inhibited xenograft growth in a range of models while significantly affecting egfr, erbb2, and erbb3 phosphorylation and downstream signaling pathways, apoptosis, and proliferation.

LRIG1 (Leucine-rich repeats and immunoglobulin-like domains protein 1) down-regulates [this protein family] by ubiquitination.
  Evidence (PMID 16123311; Homo sapiens; inferred from 70% of family members): We report upregulation of lrig1 transcript and protein upon egf stimulation, and physical association of the encoded protein with the four egfr orthologs of mammals. Upregulation of lrig1 is followed by enhanced ubiquitylation and degradation of egfr. The underlying mechanism involves recruitment of c-cbl, an e3 ubiquitin ligase that simultaneously ubiquitylates egfr and lrig1 and sorts them for degradation.

Regulated entity: ErbB receptor family
Identifier: SIGNOR-PF36
Members: EGFR, ERBB2, ERBB3, ERBB4